Organism: Homo sapiens

Regulation collected from pathway and interaction resources:
1. AR (Androgen receptor) regulates transcription of [this gene product] [HTRIdb; PMID 20610535]

Intercellular roles and location: ecm, intracellular, secreted, transmembrane

Target: B4GALT4
Identifier: O60513
Protein name: Beta-1,4-galactosyltransferase 4